Reaction: H+ + NADPH + Reduced FMN + 4-Hydroxy-3-iodobenzonitrile <-> I- + NADP+ + Riboflavin-5-phosphate + 4-Hydroxybenzonitrile (SABIO-RK)

Haliscomenobacter hydrossis: iodotyrosine deiodinase (EC 1.21.1.1), IYD (F4KU78). Source: Active Site Binding Is Not Sufficient for Reductive Deiodination by Iodotyrosine Deiodinase (PMID 28157283).
  4-Hydroxy-3-iodobenzonitrile + NADPH + H+ + Reduced FMN => 4-Hydroxybenzonitrile + NADP+ + I- + Riboflavin-5-phosphate